benzo(k)fluoranthene
Poeciliopsis lucida, Comparative Toxicogenomics Database, MeSH C022921

Benzo(k)fluoranthene results in increased activity of protein:
- AHR (PMID 19539049)

Benzo(k)fluoranthene results in increased expression of protein:
- CYP1A1 (PMID 11979591)

Interactions in context:
- Oxygen deficiency inhibits the reaction [benzo(k)fluoranthene results in increased activity of AHR protein] (PMID 19539049)
- benzo(k)fluoranthene inhibits the reaction [Tetrachlorodibenzodioxin binds to AHR2 protein] (PMID 12223220)
- benzo(k)fluoranthene promotes the reaction [Oxygen deficiency results in increased activity of HIF1A protein] (PMID 19539049)
